microcystin
Rattus norvegicus, Comparative Toxicogenomics Database, MeSH C078588

Microcystin results in increased expression of mRNA:
- Cat, Gpx1, Gsta4, Sod2 (PMID 19135122)

Microcystin results in increased expression of protein:
- Cat, Tnni3 (PMID 19135122)

Microcystin results in decreased expression of:
- Bax (PMID 12411203)

Microcystin results in increased expression of:
- Bcl2 (PMID 12411203)

Microcystin analog results in increased degradation of protein:
- Gfap (PMID 27864109)

Microcystin results in increased phosphorylation of protein:
- Myl9 (PMID 18835913)

Effects on cell and tissue processes:
- microcystin analog results in increased actin filament fragmentation, in Cerebral Cortex, Astrocytes (PMID 27864109)
- microcystin analog results in increased apoptotic process, in Cerebral Cortex, Astrocytes (PMID 27864109)
- microcystin analog results in decreased cell population proliferation, in Cerebral Cortex, Astrocytes (PMID 27864109)
- microcystin analog results in decreased cytoskeleton organization, in Cerebral Cortex, Astrocytes (PMID 27864109)
